Proline Metabolism in Homo sapiens
Subsystem of Bordbar2011_TissueSpecific-Adipocyte_MetabolicNetwork (BioModels MODEL1111070000), a genome-scale metabolic model of Homo sapiens. It holds 2 reactions and 2 genes.

1. L-glutamate 5-semialdehyde dehydratase (spontaneous)
   L-Glutamate 5-semialdehyde <=> 1-Pyrroline-5-carboxylate + H+ + H2O  (cytoplasm)

2. pyrroline-5-carboxylate reductase, EC 1.5.1.2, 1.5.99.8
   1-Pyrroline-5-carboxylate + 2 H+ + NADH => NAD+ + L-Proline  (cytoplasm)
   Genes: NM_013328.2 or NM_023078.1

Genes: NM_013328.2, NM_023078.1